Regulon: LexA regulon
Organism: Mycobacterium flavescens PYR-GCK
Source: RegPrecise 3
Regulator type: Transcription factor
Regulation mode: repressor
Size: 10 genes in 8 operons
Method: comparative genomics reconstruction; positions are relative to the first gene's start codon
Biological process: SOS response
Effector: DNA damage
Regulator family: LexA
Regulator locus tag: Mflv_3956
Regulog: LexA - Mycobacteriaceae

Regulated operons:
- Rv3395c-COG0389. Site: TCGAACAAAATTTCGA at -70 (score 4.9). Genes: Rv3395c (Mflv_4899): Recombinase-like hypothetical protein; COG0389 (Mflv_4898): DNA polymerase-like protein PA0670.
- recA-recX. Site: TCGAACACCTGTTCGT at -133 (score 5.2). Genes: recA (Mflv_3975): Recombinase A; recX (Mflv_3974): Regulatory protein RecX.
- PF02720. Site: TCGAACACATGTTCGA at -8 (score 5.9). Genes: PF02720 (Mflv_4927): HNH endonuclease.
- PF02720. Site: TGGAACACATGTTCGA at 1 (score 5.3). Genes: PF02720 (Mflv_3422): HNH endonuclease.
- dnaE2. Site: TCGAACGGATGTTCGA at -64 (score 5.7). Genes: dnaE2 (Mflv_4893): DNA polymerase III alpha subunit (EC 2.7.7.7).
- alkB. Site: TCGAACGCCTGTGCGA at -29 (score 5.3). Genes: alkB (Mflv_1921): DNA repair system specific for alkylated DNA.
- lexA. Sites: TCGATCAGGTGTTCGA at -128 (score 5.4); TAGAACATGTGATCGA at -108 (score 5.1); TCGAACACATGTTTGA at -48 (score 5.6). Genes: lexA (Mflv_3956): SOS-response repressor and protease LexA (EC 3.4.21.88).
- splB. Site: TCGAACGTATGTTCGC at -23 (score 5.1). Genes: splB (Mflv_3795): DNA repair photolyase.
